Protein-N-acetyl-D-glucosamin-L-serine (cpd27944) in ModelSEED biochemistry

formula C11H19N2O7R2, charge 1; SMILES *[NH2+]C(CO[C@@H]1O[C@H](CO)[C@@H](O)[C@H](O)[C@H]1NC(C)=O)C(*)=O

Synonyms: [protein]-3-O-(N-acetyl-D-glucosaminyl)-L-serine; an N-acetyl-beta-D-glucosaminyl-L-serine-[protein]

MetaCyc Protein-N-acetyl-D-glucosamin-L-serine

Formed in:
- UDP-N-acetylglucosamine + Protein-L-serines <=> UDP + H+ + Protein-N-acetyl-D-glucosamin-L-serine (rxn22215, EC 2.4.1.255)
Consumed in:
- H2O + Protein-N-acetyl-D-glucosamin-L-serine <=> N-acetyl-alpha-D-glucosamine + Protein-L-serines (rxn22218, EC 3.2.1.169)
- H2O + Protein-N-acetyl-D-glucosamin-L-serine <=> N-Acetyl-D-glucosamine + Protein-L-serines (rxn59233)